Organism: Vibrio parahaemolyticus serotype O3:K6 (strain RIMD 2210633)

Member: 4-hydroxybenzoate octaprenyltransferase, gene ubiA (VP2948), UniProt Q87KM9, EC 2.5.1.39
  all-trans-octaprenyl diphosphate + 4-hydroxybenzoate = 4-hydroxy-3-(all-trans-octaprenyl)benzoate + diphosphate [RHEA:27782]
  Cofactors: Mg(2+)
  Location: Cell inner membrane; Multi-pass membrane protein
  Function: Catalyzes the prenylation of para-hydroxybenzoate (PHB) with an all-trans polyprenyl group. Mediates the second step in the final reaction sequence of ubiquinone-8 (UQ-8) biosynthesis, which is the condensation of the polyisoprenoid side chain with PHB, generating the first membrane-bound Q intermediate 3-octaprenyl-4-hydroxybenzoate.
  Evidence for the pathway: by sequence model
Member: Probable chorismate pyruvate-lyase, gene ubiC (VP2949), UniProt Q87KM8, EC 4.1.3.40
  chorismate = 4-hydroxybenzoate + pyruvate [RHEA:16505]
  Location: Cytoplasm
  Function: Removes the pyruvyl group from chorismate, with concomitant aromatization of the ring, to provide 4-hydroxybenzoate (4HB) for the ubiquinone pathway.
  Evidence for the pathway: by sequence model
Member: 3-octaprenyl-4-hydroxybenzoate carboxy-lyase, gene ubiD (VP2997), UniProt Q87KI0, EC 4.1.1.-
  Cofactors: a divalent metal cation
  Location: Cell membrane; Peripheral membrane protein
  Function: Catalyzes the decarboxylation of 3-octaprenyl-4-hydroxy benzoate to 2-octaprenylphenol.
Member: Ubiquinone/menaquinone biosynthesis C-methyltransferase UbiE, gene ubiE (VP0095), UniProt Q87TH4, EC 2.1.1.163, 2.1.1.201
  a 2-demethylmenaquinol + S-adenosyl-L-methionine = a menaquinol + S-adenosyl-L-homocysteine + H(+) [RHEA:42640]
  a 2-methoxy-6-(all-trans-polyprenyl)benzene-1,4-diol + S-adenosyl-L-methionine = a 5-methoxy-2-methyl-3-(all-trans-polyprenyl)benzene-1,4-diol + S-adenosyl-L-homocysteine + H(+) [RHEA:28286]
  Function: Methyltransferase required for the conversion of demethylmenaquinol (DMKH2) to menaquinol (MKH2) and the conversion of 2-polyprenyl-6-methoxy-1,4-benzoquinol (DDMQH2) to 2-polyprenyl-3-methyl-6-methoxy-1,4-benzoquinol (DMQH2).
  Evidence for the pathway: by sequence model
Member: Ubiquinone biosynthesis O-methyltransferase, gene ubiG (VP1933), UniProt Q87ND5, EC 2.1.1.222, 2.1.1.64
  a 3-demethylubiquinol + S-adenosyl-L-methionine = a ubiquinol + S-adenosyl-L-homocysteine + H(+) [RHEA:44380]
  a 3-(all-trans-polyprenyl)benzene-1,2-diol + S-adenosyl-L-methionine = a 2-methoxy-6-(all-trans-polyprenyl)phenol + S-adenosyl-L-homocysteine + H(+) [RHEA:31411]
  Evidence for the pathway: by sequence model
Regulator: Probable protein kinase UbiB, gene ubiB (VP0097), UniProt Q87TH2, EC 2.7.-.-
  Location: Cell inner membrane; Multi-pass membrane protein
  Function: Is probably a protein kinase regulator of UbiI activity which is involved in aerobic coenzyme Q (ubiquinone) biosynthesis.

Pathway: ubiquinone biosynthesis (cofactor biosynthesis) in Vibrio parahaemolyticus serotype O3:K6 (strain RIMD 2210633).
